A biochemical reaction

[Equation]
Hydrogen + NAD+ <=> NADH + H+

[Compounds]
NAD+ (C00003, C21H28N7O14P2)
NADH (C00004, C21H29N7O14P2)
H+ (C00080, H)
Hydrogen (C00282, H2)

[Substrate-product pairs]
NAD+ / NADH (RC00001)

Name of this reaction: hydrogen:NAD+ oxidoreductase
KEGG reaction R00700

[Enzymes]
hydrogen dehydrogenase (EC 1.12.1.2)
hydrogen dehydrogenase [NAD(P)+] (EC 1.12.1.5)

[Orthologs]
NAD-reducing hydrogenase large subunit (hoxH, K00436)

[Cross-references]
RHEA: 24639
